Guanidinoacetate N-methyltransferase (GAMT, UniProt Q14353)

Organism: Homo sapiens
EC: 2.1.1.2

Reactions catalysed
S-Adenosylmethionine + Guanidoacetic acid => S-Adenosylhomocysteine + Creatine
Guanidoacetic acid + S-Adenosylhomocysteine => S-Adenosylmethionine + Creatine